8 reactions in ModelSEED biochemistry, ordered through shared intermediates.

1. ATP:1D-myo-inositol-1,3,4-trisphosphate 5-phosphotransferase (rxn02456): ATP + Inositol 1,3,4-trisphosphate <=> ADP + H+ + Inositol 1,3,4,5-tetrakisphosphate. EC 2.7.1.134, 2.7.1.159; dG'0 -5.7 +/- 0.4 kcal/mol (eQuilibrator)
2. inositol-1,3,4,5-triphosphate 6-kinase, nucleus (rxn13344): ATP + Inositol 1,3,4,5-tetrakisphosphate <=> ADP + H+ + Inositol 1,3,4,5,6-pentakisphosphate. EC 2.7.1.151; dG'0 -7.3 +/- 0.4 kcal/mol (eQuilibrator)
3. ATP:1D-myo-inositol 1,3,4,5,6-pentakisphosphate 2-phosphotransferase (rxn03519): ATP + Inositol 1,3,4,5,6-pentakisphosphate => ADP + H+ + Phytate. EC 2.7.1.158; dG'0 -8.8 +/- 0.4 kcal/mol (eQuilibrator)
4. ATP:1D-myo-inositol-1,3,4-trisphosphate 6-phosphotransferase (rxn02457): ATP + Inositol 1,3,4-trisphosphate <=> ADP + H+ + Inositol 1,3,4,6-tetrakisphosphate. EC 2.7.1.159; dG'0 -5.7 +/- 0.4 kcal/mol (eQuilibrator)
5. ATP:1D-myo-inositol-1,3,4,6-tetrakisphosphate 5-phosphotransferase (rxn02489): ATP + Inositol 1,3,4,6-tetrakisphosphate <=> ADP + H+ + Inositol 1,3,4,5,6-pentakisphosphate. EC 2.7.1.140; dG'0 -7.3 +/- 0.4 kcal/mol (eQuilibrator)
6. ATP:1D-myo-inositol-1,4,5-trisphosphate 6-phosphotransferase (rxn04041): ATP + Inositol 1,4,5,6-tetrakisphosphate <=> ADP + H+ + Inositol 1,3,4,5,6-pentakisphosphate. EC 2.7.1.151; dG'0 -7.3 +/- 0.4 kcal/mol (eQuilibrator)
7. ATP:1D-myo-inositol-1,4,5-trisphosphate 3-phosphotransferase (rxn02460): ATP + Ins(1,4,5)P3 <=> ADP + H+ + Inositol 1,3,4,5-tetrakisphosphate. EC 2.7.1.127; dG'0 -5.7 +/- 0.4 kcal/mol (eQuilibrator)
8. ATP:1D-myo-inositol-1,4,5-trisphosphate 6-phosphotransferase (rxn04040): ATP + Ins(1,4,5)P3 <=> ADP + H+ + Inositol 1,4,5,6-tetrakisphosphate. EC 2.7.1.151; dG'0 -5.7 +/- 0.4 kcal/mol (eQuilibrator)

The MetaCyc pathway above is superpathway of 1D-myo-inositol hexakisphosphate biosynthesis (plants).
Classes: Phytate Biosynthesis; Cyclitol Biosynthesis; Sugar Alcohol Biosynthesis; Sugar Derivative Biosynthesis; Secondary Metabolite Biosynthesis
Contains: 1D-myo-inositol hexakisphosphate biosynthesis I (from Ins(1,4,5)P3); 1D-myo-inositol hexakisphosphate biosynthesis V (from Ins(1,3,4)P3)